Pathway figure: Refining the Nuclear Auxin Response Pathway Through Structural Biology
Paper: Refining the Nuclear Auxin Response Pathway Through Structural Biology. David A. Korasick, et al. Curr Opin Plant Biol. ;27:22-28. PMC4618177, F1

Caption: (a) Schematic of homology motifs in Auxin Response Factor (ARF) and Aux/IAA proteins. The ARF DNA binding domain (DBD), middle region (MR), and III/IV interaction motif are indicated. The Aux/IAA sequence motifs I (TOPLESS interaction), II (degron), and III/IV (interaction motif) are shown. (b) The top panel depicts the auxin response model from the year 2005. Under low local auxin concentrations, Aux/IAA proteins interact with ARF proteins, thereby repressing their action. In the presence of auxin , TIR1/AFB perceives auxin, allowing for SCFTIR1/AFB interaction with Aux/IAA proteins. Subsequently, Aux/IAA repressors are degraded via the 26S proteasome to allow for ARF-mediated gene expression changes. The bottom panel integrates structural biology contributions to our understanding of auxin signaling, including the ‘molecular glue’ interaction of auxin with TIR1 that allows for interaction of SCFTIR1/AFB with Aux/IAA repressors (PDB: 2P1Q; []); the ARF5 DBD structure (PDB: 4LDU; []) providing the ‘molecular calipers’ model of AuxRE recognition (PDB: 4LDX; []), and the possibility of PB1 domain multimerization in ARF (PDB: 4NJ6; []) and Aux/IAA (PDB: 2MUK; []) proteins to regulate auxin signaling. The cryo-EM proteasome structure is also shown for reference ([]; PDB: 4CR2).
